Menaquinone biosynthesis in Bacteroides fragilis (strain YCH46)

Class: Quinol/quinone metabolism

Member: 2-succinyl-5-enolpyruvyl-6-hydroxy-3-cyclohexene-1-carboxylate synthase, gene menD (BF1316), UniProt Q64WR0, EC 2.2.1.9
  isochorismate + 2-oxoglutarate + H(+) = 5-enolpyruvoyl-6-hydroxy-2-succinyl-cyclohex-3-ene-1-carboxylate + CO2 [RHEA:25593]
  Cofactors: Mg(2+), Mn(2+), thiamine diphosphate
  Evidence for the pathway: by sequence model

Sub-pathway: menaquinol from 1,4-dihydroxy-2-naphthoate
Step 2 of 2: Demethylmenaquinone methyltransferase, gene menG (BF0917), UniProt Q64XV8, EC 2.1.1.163
  a 2-demethylmenaquinol + S-adenosyl-L-methionine = a menaquinol + S-adenosyl-L-homocysteine + H(+) [RHEA:42640]
  Function: Methyltransferase required for the conversion of demethylmenaquinol (DMKH2) to menaquinol (MKH2).
  Evidence for the pathway: by sequence model
